ModelSEED biochemistry: EC 1.21.3

29 reactions.

reticuline oxidase (rxn21195): FAD + (S)-Scoulerine <=> 2 H+ + FADH2 + dehydroscoulerine. EC 1.21.3.-; MetaCyc RXN-10888; not balanced as written (CI:2)
reticuline oxidase (rxn43634): 2 O2 + (S)-Scoulerine => 2 H2O2 + dehydroscoulerine. EC 1.21.3.-; MetaCyc RXN-10888
R04872 (rxn03327): O2 + ACV => 2 H2O + Isopenicillin N. EC 1.21.3.1; KEGG R04872; MetaCyc 1.21.3.1-RXN; Rhea 22428, 22429, 22430, 22431; also called N-[(5S)-5-amino-5-carboxypentanoyl]-L-cysteinyl-D-valine:oxygen oxidoreductase (cyclizing); isopenicillin N synthetase; isopenicillin-N synthase
columbamine:oxygen oxidoreductase (cyclizing) (rxn00035): O2 + 2 Columbamine => 2 H2O + 2 Berberine. EC 1.21.3.2; KEGG R00044; MetaCyc COLUMBAMINE-OXIDASE-RXN; Rhea 23564, 23565, 23566, 23567; also called berberine synthase; columbamine oxidase
(S)-Reticuline:oxygen oxidoreductase (methylene-bridge-forming) (rxn02710): O2 + (+)-Reticuline => H2O2 + H+ + (S)-Scoulerine. EC 1.21.3.3; KEGG R03831; MetaCyc RETICULINE-OXIDASE-RXN; Rhea 19885, 19886, 19887, 19888; also called BBE; berberine bridge enzyme; berberine-bridge-forming enzyme; reticuline oxidase
berberine bridge enzyme (rxn20772): O2 + (+)-Reticuline => H2O2 + H+ + (S)-Scoulerine. EC 1.21.3.3; KEGG R03831; MetaCyc RETICULINE-OXIDASE-RXN; Rhea 19885, 19886, 19887, 19888; also called (S)-Reticuline:oxygen oxidoreductase (methylene-bridge-forming); (S)-reticuline:oxygen oxidoreductase (methylene-bridge-forming); BBE; berberine-bridge-forming enzyme; obsolete duplicate of rxn02710
Sulochrin:oxygen oxidoreductase (cyclizing, (+)-specific) (rxn05765): O2 + 2 Sulochrin => 2 H2O + 2 (+)-Bisdechlorogeodin. EC 1.21.3.4; KEGG R00060; MetaCyc 1.10.3.7-RXN; Rhea 24092, 24093, 24094, 24095; also called sulochrin oxidase; sulochrin oxidase [(+)-bisdechlorogeodin-forming]
Sulochrin:oxygen oxidoreductase (cyclizing, (-)-specific) (rxn05766): O2 + 2 Sulochrin => 2 H2O + 2 (-)-Bisdechlorogeodin. EC 1.21.3.5; KEGG R00061; MetaCyc 1.10.3.8-RXN; Rhea 22616, 22617, 22618, 22619; also called sulochrin oxidase; sulochrin oxidase [(-)-bisdechlorogeodin-forming]
2',4,4',6'-tetrahydroxychalcone:oxygen oxidoreductase (rxn05000): O2 + Isosalipurpol => H2O + Aureusidin. EC 1.21.3.6; KEGG R07224; MetaCyc RXN-3082; also called aureusidin synthase
2',3,4,4',6'-pentahydroxychalcone:oxygen oxidoreductase (rxn05001): O2 + 2 Eriodictyol chalcone => 2 H2O + 2 Aureusidin. EC 1.21.3.6; KEGG R07225; MetaCyc RXN-3102; also called 2',4,4',6'-tetrahydroxychalcone:oxygen oxidoreductase; aureusidin synthase
2',3,4,4',6'-pentahydroxychalcone:oxygen oxidoreductase (rxn07795): O2 + Eriodictyol chalcone => H2O + Bracteatin. EC 1.21.3.6; KEGG R08005; MetaCyc RXN-3103
2',4,4',6'-tetrahydroxychalcone 4'-O-glucoside:oxygen oxidoreductase (rxn07798): O2 + THC 4'-glucoside => H2O + Aureusidin 6-O-glucoside. EC 1.21.3.6; KEGG R08008; Rhea 34203, 34204, 34205, 34206
2',3,4,4',6'-peptahydroxychalcone 4'-O-glucoside:oxygen oxidoreductase (rxn07799): O2 + PHC 4'-O-glucoside => H2O + Bracteatin 6-O-glucoside. EC 1.21.3.6; KEGG R08009; also called 2',3,4,4',6'-peptahydroxychalcone 4'-O-glucoside:oxygen
2',3,4,4',6'-peptahydroxychalcone 4'-O-glucoside:oxygen oxidoreductase (rxn07800): O2 + 2 PHC 4'-O-glucoside => 2 H2O + 2 Aureusidin 6-O-glucoside. EC 1.21.3.6; KEGG R08010; Rhea 34195, 34196, 34197, 34198; also called 2',3,4,4',6'-peptahydroxychalcone 4'-O-glucoside:oxygen
2',4,4',6'-tetrahydroxychalcone:oxygen oxidoreductase (rxn23830): O2 + Isosalipurpol => H2O + Aureusidin. EC 1.21.3.6; KEGG R07224; MetaCyc RXN-3082; also called aureusidin synthase; obsolete duplicate of rxn05000
2',4,4',6'-tetrahydroxychalcone:oxygen oxidoreductase (rxn23831): O2 + 2 Eriodictyol chalcone => 2 H2O + 2 Aureusidin. EC 1.21.3.6; KEGG R07225; MetaCyc RXN-3102; also called 2',3,4,4',6'-pentahydroxychalcone:oxygen oxidoreductase; aureusidin synthase; obsolete duplicate of rxn05001
RXN-3103.v (rxn23832): O2 + Eriodictyol chalcone => H2O + Bracteatin. EC 1.21.3.6; KEGG R08005; MetaCyc RXN-3103; also called 2',3,4,4',6'-pentahydroxychalcone:oxygen oxidoreductase; obsolete duplicate of rxn07795
2',4,4',6'-tetrahydroxychalcone:oxygen oxidoreductase (rxn24140): O2 + Butein => H2O + Aureusidin. EC 1.21.3.6; MetaCyc RXN-6242; also called aureusidin synthase
2',4,4',6'-tetrahydroxychalcone:oxygen oxidoreductase (rxn24141): O2 + Butein => H2O + Aureusidin. EC 1.21.3.6; MetaCyc RXN-6242; also called aureusidin synthase; obsolete duplicate of rxn24140
RXN-8008.c (rxn24559): O2 + 2 H+ + Butein => 2 H2O + Sulfuretin. EC 1.21.3.6; MetaCyc RXN-8008; not balanced as written (CI:-2)
RXN-8008.v (rxn24560): O2 + 2 H+ + Butein => 2 H2O + Sulfuretin. EC 1.21.3.6; MetaCyc RXN-8008; not balanced as written (CI:-2); obsolete duplicate of rxn24559
RXN-8454.c (rxn24934): O2 + naringenin chalcone 4'-O-glucoside => H2O + Aureusidin 6-O-glucoside. EC 1.21.3.6; MetaCyc RXN-8454
RXN-8454.v (rxn24935): O2 + naringenin chalcone 4'-O-glucoside => H2O + Aureusidin 6-O-glucoside. EC 1.21.3.6; MetaCyc RXN-8454; obsolete duplicate of rxn24934
RXN-8456.c (rxn24938): O2 + pentahydroxychalcone 4'-O-glucoside => H2O + Bracteatin 6-O-glucoside. EC 1.21.3.6; MetaCyc RXN-8456
RXN-8456.v (rxn24939): O2 + pentahydroxychalcone 4'-O-glucoside => H2O + Bracteatin 6-O-glucoside. EC 1.21.3.6; MetaCyc RXN-8456; obsolete duplicate of rxn24938
unnamed reaction (rxn44812): O2 + butein 4'-glucoside + Donor-H2 <=> 2 H2O + Acceptor + sulfuretin 6-glucoside. EC 1.21.3.6; MetaCyc RXN-8008; not balanced as written (CPDFORMERROR)
RXN-7854.c (rxn24479): O2 + CBGA => H2O2 + 1-hydroxy-6,6,9-trimethyl-3-pentyl-6a,7,8,10a-tetrahydro-6H-benzo[c]chromene-2-carboxylic acid. EC 1.21.3.7, 1.3.3.-; MetaCyc RXN-7854; Rhea 34135, 34136, 34137, 34138
cannabigerolate:oxygen oxidoreductase (cyclizing, cannabidiolate-forming) (rxn40049): O2 + CBGA => H2O2 + Cannabidiolic acid. EC 1.21.3.8; KEGG R10160; MetaCyc RXN-7855; Rhea 34411, 34412, 34413, 34414
2-imino-3-(7-chloroindol-3-yl)propanoate ammonia-lyase (dichlorochromopyrrolate-forming) (rxn16410): O2 + 4 2-Imino-3-(7-chloroindol-3-yl)propanoate => 2 H2O + 2 NH3 + 2 H+ + 2 3,4-Bis(7-chloroindol-3-yl)pyrrole-2,5-dicarboxylate. EC 1.21.3.9, 4.3.1.26; KEGG R09566; also called 2-imino-3-(7-chloroindol-3-yl)propanoate:oxygen oxidoreductase (dichlorochromopyrrolate-forming)